Methymycin (cpd08793) in ModelSEED biochemistry

formula C25H44NO7, charge 1, mass 470.0; SMILES CC[C@H]1OC(=O)[C@H](C)[C@@H](O[C@@H]2O[C@H](C)C[C@H]([NH+](C)C)[C@H]2O)[C@@H](C)C[C@@H](C)C(=O)/C=C/[C@]1(C)O; InChIKey HUKYPYXOBINMND-HYUJHOPRSA-O

Synonyms: (3R,4S,5S,7R,9E,11S,12R)-12-ethyl-11-hydroxy-3,5,7,11-tetramethyl-2,8-dioxooxacyclododec-9-en-4-yl 3,4,6-trideoxy-3-(dimethylazaniumyl)-beta-D-xylo-hexopyranoside

KEGG C11996; MetaCyc CPD-13832; ChEBI 77352

Formed in:
- NADPH + O2 + H+ + YC-17 => H2O + NADP + Methymycin (rxn04324)
- H2O [inside] + ATP [inside] + Methymycin [inside] => ADP [inside] + Phosphate [inside] + H+ [inside] + Methymycin [outside] (rxn18772, EC 3.6.3.44)
- O2 + 2 H+ + YC-17 + 2 Reduced-ferredoxins <=> H2O + Methymycin + 2 Oxidized-ferredoxins (rxn44765)
- O2 + 2 H+ + YC-17 + 2 reduced [2Fe-2S]-[ferredoxin] <=> H2O + Methymycin + 2 oxidized [2Fe-2S]-[ferredoxin] (rxn51198)
Consumed in:
- O2 + 2 H+ + Methymycin + 2 Reduced-ferredoxins <=> H2O + 2 Oxidized-ferredoxins + Novamethymycin (rxn47945)